One subsystem of OptFlux repository model iBif452, a genome-scale metabolic model of an organism that the file does not name: 1 reaction.

- ATP_C10H16N5O13P3 + H2O_H2O -> ADP_C10H15N5O10P2 + H+ + Phosphate_H3O4P in the cytosol. ATP maintenance requirement (EC 3.6.1.15, 3.6.1.3, 3.6.1.5), no gene assigned.

Subsystem: Biomass1